APOBEC3C (Homo sapiens): relations recorded in Comparative Toxicogenomics Database
Pathway Commons computed the links between genes from records about chemicals. Many just mean that two genes share a chemical or a treatment in the cited papers.

APOBEC3C changes the state of CHEK1 [PMID 31664825]; CHEK2 [PMID 31664825]; H2AX [PMID 31664825].
APOBEC3C controls consumption of Lasiocarpine [PMID 31664825]; aflatoxin B1 [PMID 31664825].
APOBEC3C has its expression controlled by TGFB1 [PMID 30165855].
APOBEC3C has its state changed by OGA.
APOBEC3C is affected by (-)-demecolcine [PMID 23649840]; 1-nitropyrene [PMID 19041380]; 17beta-estradiol [PMID 30165855]; 2,2',4,4'-Tetrabromodiphenyl ether [PMID 31173147]; 5-fluorouracil [PMID 15352031, 16510598]; Delta(9)-tetrahydrocannabinol [PMID 29691375]; N(alpha)-methyl-L-tryptophan [PMID 31054353]; Vitamin E [PMID 19244175]; aflatoxin B1 [PMID 22100608]; all-trans-retinoic acid [PMID 33167477]; aristolochic acid A [PMID 33212167]; artesunate [PMID 31664825]; avobenzone [PMID 31016361]; benzo[a]pyrene [PMID 20106945, 21632981, 22316170, 32234424]; benzo[a]pyrene diol epoxide I [PMID 20382639]; bisphenol A [PMID 30903817]; cadmium dichloride [PMID 26472689]; cisplatin [PMID 27392435]; copper(II) sulfate [PMID 19549813]; cyclosporin A [PMID 25562108]; diuron [PMID 35967413]; enzyme inhibitor [PMID 23301498]; ethyl methanesulfonate [PMID 23649840]; formaldehyde [PMID 23649840]; ivermectin [PMID 32959892].
APOBEC3C is affected by methyl methanesulfonate [PMID 23649840]; paracetamol [PMID 22230336, 29067470]; silicon dioxide [PMID 34973136]; sodium arsenite [PMID 29319823]; sunitinib [PMID 31533062]; testosterone [PMID 33359661]; testosterone enanthate [PMID 17440010]; titanium dioxide [PMID 34973136]; urethane [PMID 28818685]; valproic acid [PMID 25979313].